Atirmociclib (USAN)
KEGG drug D12834

Properties:
- Formula: C22H27ClFN5O3
- Exact mass: 463.1786
- Mol weight: 463.93

Efficacy:
- Antineoplastic, Cyclin-dependent kinase (CDK) inhibitor

Targets:
- CDK4/6

Pathways of the targets:
- Cell cycle (hsa04110)
- p53 signaling pathway (hsa04115)
- PI3K-Akt signaling pathway (hsa04151)
- Cellular senescence (hsa04218)
- Pathways in cancer (hsa05200)

Class:
- Antineoplastic
- DG03138  CDK inhibitor

Classification:
- Drug groups > Antineoplastic > DG03138  CDK inhibitor
- Target-based classification of drugs > Protein kinases > Serine/threonine kinases > CMGC group > CDK4/6

Cross-references:
- CAS: 2380321-51-5
- PubChem: 497621247
